hsa-miR-376a-3p
Homo sapiens, miRTarBase

Content: experimentally tested microRNA to target interactions; genes are those of the organism named

Repressed targets with strong evidence (16):
- AGO2 (argonaute RISC catalytic component 2): Luciferase reporter assay (site AUUUUUUUUUAUGAUUUGUCUCUG, UCUCCUAAAACCAGUCUAUGAACUC); PMID 21556037
- ANXA2P1 (annexin A2 pseudogene 1): Luciferase reporter assay, Western blotting, qRT-PCR (site gaugcccgggaUCUCUAUGAC); PMID 33398718
- ATG4C (autophagy related 4C cysteine peptidase): Luciferase reporter assay, Western blot (site TCACTAGATTCTCTTCTATGTG, AATGCCGACTCTGCTCTGTGTT); PMID 24358205
- CASP8 (caspase 8): Luciferase reporter assay, qRT-PCR, Western blot (site GACAGGAGGCCCCCAUCUAUGAG, GACAGGAGGCCCCCAcugcgucG); PMID 27979415
- CBS (cystathionine beta-synthase): Luciferase reporter assay, qRT-PCR, Western blotting; PMID 32532171
- CDK2 (cyclin dependent kinase 2): Luciferase reporter assay (site AUUUUUUUUUAUGAUUUGUCUCUG, AUUUUUUUAGCAUAUUUGUCUCUG); PMID 21556037
- IGF1R (insulin like growth factor 1 receptor): Luciferase reporter assay, qRT-PCR, Western blot (site UUGUGGAUUUAAUCUAUGAA); PMID 22747855
- KLF15 (KLF transcription factor 15): Luciferase reporter assay, qRT-PCR, Western blot (site GGUUUAUUUCACAUCCUAUGAAU, GGUUUgccgCACAUCucgcucAU); PMID 27979415
- MEG3 (maternally expressed 3): Luciferase reporter assay, Western blotting, qRT-PCR, Immunoprecipitaion (IP) (site CUCAUACUUUGACUCUAUGAG); PMID 36747515
- MEPE (matrix extracellular phosphoglycoprotein): Flow, Luciferase reporter assay, Western blot; PMID 23570370
- NRIP1 (nuclear receptor interacting protein 1): Luciferase reporter assay, qRT-PCR, Western blotting (site AUCCCCUGUAAUCUAUGAUU); PMID 32194911
- PIK3R1 (phosphoinositide-3-kinase regulatory subunit 1): Luciferase reporter assay, qRT-PCR, Western blot (site GCCUUAAAACUAUGAAAUA, GCCUUAAAAUGCGUAAAUA); PMID 22684007
- RASA1 (RAS p21 protein activator 1): Luciferase reporter assay, Western blotting, qRT-PCR, Immunoprecipitaion (IP) (site UCUCUUAGAGAAAGAACUAUGAAA); PMID 36747515
- SLC16A1 (solute carrier family 16 member 1): Reporter assay; PMID 17322061
- SRSF11 (serine and arginine rich splicing factor 11): Reporter assay; PMID 17322061
- TTK (TTK protein kinase): Reporter assay; PMID 17322061

Tested and not found to be a functional target (1):
- ACVR1C (activin A receptor type 1C): Luciferase reporter assay, Reporter assay;Western blot; PMID 21224400

Weak evidence from HITS-CLIP, PMID 23313552 (8):
- ZNF253 (zinc finger protein 253)
- LEPROT (leptin receptor overlapping transcript)
- GNAS (GNAS complex locus)
- CD164 (CD164 molecule)
- ZNF594 (zinc finger protein 594)
- PDS5A (PDS5 cohesin associated factor A)
- NDUFS3 (NADH:ubiquinone oxidoreductase core subunit S3)
- C1orf216 (chromosome 1 open reading frame 216)

Weak evidence from HITS-CLIP, PMID 23706177 (2):
RS1, DCAF17

Weak evidence from HITS-CLIP, PMID 23824327 (10):
PIGM, PGCKA1, MYSM1, STON2, CNTROB, RIMS2, CASTOR2, CXCR6, KCND3, B3GALT5

Weak evidence from HITS-CLIP, PMID 24374217 (20):
C2CD4A, CZIB, IQGAP1, PRKCH, PIKFYVE, RNF216, PPP3R1, ERO1B, SORT1, KIF5C, FOXO1, DNAAF11, RAB21, PFKFB2, TNKS2, RAB15, RANBP6, IAPP, SMAD7, INA

Weak evidence from HITS-CLIP, PMID 28735896 (1):
- KIAA1671 (KIAA1671)

Weak evidence from PAR-CLIP, PMID 20371350 (6):
ZNF567, PPM1A, LRRC58, ZNF791, FOXK1, HNRNPA0

Weak evidence from PAR-CLIP, PMID 21572407 (16):
BEND4, BTF3L4, CD2AP, E2F3, FOXG1, GNAT1, HCFC2, SLC35G2, UBE2D2, WIPI2, ZNF266, ZNF439, ZNF487, ZNF780B, ZNF781, ZNF844

Weak evidence from PAR-CLIP, PMID 22012620 (5):
CYP27C1 FGF2 MAD2L1 SHC3 ZNF699

Weak evidence from PAR-CLIP, PMID 22100165 (4):
ZNRF3 RPP14 IL7 SAMD8

Weak evidence from PAR-CLIP, PMID 22291592 (3):
- ZNF736 (zinc finger protein 736)
- MYRF (myelin regulatory factor)
- ZNF169 (zinc finger protein 169)

Weak evidence from PAR-CLIP, PMID 23446348 (11):
MRPL51 SNRPB SRRT TMEM245 UBE2A WDR17 YAF2 ZFHX3 ZFP69B ZNF180 ZNF440

Weak evidence from PAR-CLIP, PMID 23592263 (6):
AMOTL2 COPA ITGB8 SERINC3 ZNF281 ZNF426

Weak evidence from PAR-CLIP, PMID 24398324 (4):
- DCTN5 (dynactin subunit 5)
- PARD6B (par-6 family cell polarity regulator beta)
- ZNF667 (zinc finger protein 667)
- ZNF669 (zinc finger protein 669)

Weak evidence from PAR-CLIP, PMID 26701625 (4):
POTEG, POTEM, NIP7, ATG2A

Weak evidence from qRT-PCR, PMID 31930701 (1):
TFAM
